Niraparib
KEGG drug group DG03120

[Members]
D10140  Niraparib (USAN)
D11895  Niraparib tosilate hydrate (JAN)  <JP/US>

[Comment]
ATC code: L01XK02
